Ortholog: twitching motility protein PilT
KEGG ortholog K02669
Symbol: pilT

## Functional classification
  KEGG Orthology (KO) > Brite Hierarchies > Protein families: signaling and cellular processes > Secretion system
  KEGG Orthology (KO) > Brite Hierarchies > Protein families: signaling and cellular processes > Bacterial motility proteins
  Secretion system > Type II secretion system > Pilin secretion/fimbrial assembly protein
  Secretion system > Type II secretion system > Type IVa pilus homolog protein
  Bacterial motility proteins > Pilus system > Twitching motility proteins

## Genes in model organisms
  Escherichia coli K-12 MG1655: yggR
  Pseudomonas aeruginosa PAO1: pilT
  Synechocystis sp. PCC 6803: pilT

## Cross-references
  COG: COG2805
  TC: 3.A.15.2

## References
  Bertrand JJ et al. Genetic analysis of the regulation of type IV pilus function by the Chp chemosensory system of Pseudomonas aeruginosa. J Bacteriol 192:994-1010 (2010) PMID:20008072 [Pseudomonas]
  Cowles KN and Gitai Z. Surface association and the MreB cytoskeleton regulate pilus production, localization and function in Pseudomonas aeruginosa. Mol Microbiol 76:1411-26 (2010) doi:10.1111/j.1365-2958.2010.07132.x
